Caption: The spatial challenge of loading MHC-I with peptide from an extracellular source. Cross-presentation entails loading MHC-I molecules with peptides derived from extracellular cargo such as bacteria, viruses, and dying cells that are internalized through either phagocytosis or endocytosis. Endosomes and phagosomes carrying these cargos are physically distinct from the endoplasmic reticulum (ER), where MHC-I molecules are synthesized, folded, and loaded with peptides. The MHC-I heavy chain polypeptide is cotranslationally translocated into the ER lumen through the Sec61 complex. Its first interaction is with the chaperone calnexin and is followed by assembly with β2-microglobulin (β2m). The MHC-I heavy chain/β2m heterodimer is unstable at this stage and is recruited by calreticulin to the peptide-loading complex (PLC) as part of its folding. Direct association of the empty MHC-I molecules with tapasin along with supporting interactions with calreticulin and ERp57 in the PLC stabilizes the empty MHC-I molecule and favors a conformation of the binding groove that is receptive to binding high-affinity peptides in the ER. Within the PLC, the transporter associated with antigen processing (TAP) translocates into the ER cytosolic peptides that are generated by proteasomal degradation of endogenous proteins, such as those derived from the translation of cellular proteins or viral proteins when cells are virally infected. These peptides are further trimmed by the ER aminopeptidases ERAP1 and ERAP2 to accommodate the peptide length preferred by MHC-I. After peptide loading, MHC-I molecules traffic to the ER-Golgi intermediate compartment (ERGIC) via COPII-coated export vesicles, where they are subjected to quality control (QC) by calreticulin, tapasin, and UDP-glucose:glycoprotein glucosyltransferase (UGT1). MHC-I molecules with low-affinity peptides (depicted as gray ovals bound to MHC-I) accumulate in the ERGIC when peptides with good affinity of loading are absent (for example, viral peptides depicted as green or cellular peptides depicted as orange). MHC-I molecules with suboptimal low-affinity peptides (gray ovals) serve as substrates for UGT1, and some accumulate in the ERGIC and reenter into the PLC for another cycle of peptide loading. Stable optimally loaded MHC-I molecules that pass QC are released and exported to the plasma membrane for recognition by CD8 T cells. The schematic depicts events in human cells. Slight variations, not shown here, apply to mouse cells. The classical pathway of MHC-I presentation takes place in all nucleated cells, whereas cross-presentation is a specialized function conducted predominantly by dendritic cells.
Paper: Regulation of the Cell Biology of Antigen Cross Presentation. J. Magarian Blander. Annu Rev Immunol. 2018 Apr 26;36:717-753. PMC6430635, Figure 1
Pathway figure: The spatial challenge of loading MHC-I with peptide from an extracellular source
